Reaction: H+ + NADPH + O2 + Estrone <-> H2O + NADP+ + 2-Hydroxyestrone (SABIO-RK)
Pathways: Steroid hormone biosynthesis
KEGG Reaction: R02355

Homo sapiens: unspecific monooxygenase (EC 1.14.14.1), CYP1A2 (P05177). Source: Roles of cytochromes P450 1A2 and 3A4 in the oxidation of estradiol and estrone in human liver microsomes (PMID 9625734).
  O2 + NADPH + H+ + Estrone => 2-Hydroxyestrone + NADP+ + H2O; tissue liver
Homo sapiens: unspecific monooxygenase (EC 1.14.14.1), CYP3A4 (P08684). Source: Roles of cytochromes P450 1A2 and 3A4 in the oxidation of estradiol and estrone in human liver microsomes (PMID 9625734).
  O2 + Estrone + NADPH + H+ => 2-Hydroxyestrone + NADP+ + H2O; tissue liver